BBOF1 (Homo sapiens): relations recorded in Comparative Toxicogenomics Database
Gene-to-gene relations here were derived automatically, often by joining two papers through a shared chemical. They need not mean that one gene acts on the other.

BBOF1 has its expression controlled by INS [PMID 28628672].
BBOF1 is affected by 3-isobutyl-1-methyl-7H-xanthine [PMID 28628672]; acetylsalicylic acid [PMID 11906190]; aflatoxin M1 [PMID 30928695]; benzo[a]pyrene [PMID 27901495]; bisphenol A [PMID 28628672, 33376534]; butanal [PMID 26079696]; cadmium atom [PMID 35301059]; cisplatin [PMID 27392435]; crocidolite asbestos [PMID 25351596]; cyclosporin A [PMID 20106945, 27989131]; dexamethasone [PMID 28628672]; doxorubicin [PMID 29803840]; indometacin [PMID 28628672]; methyl methanesulfonate [PMID 23649840]; methylmercury chloride [PMID 28001369]; paracetamol [PMID 26690555]; pentanal [PMID 26079696]; silicon dioxide [PMID 25351596]; sodium arsenite [PMID 34032870]; sunitinib [PMID 31533062]; temozolomide [PMID 31758290]; titanium dioxide [PMID 34973136]; urethane [PMID 28818685]; vorinostat [PMID 27188386].